Pathway: tetrahydrofolate interconversion
Organism: Limosilactobacillus reuteri (strain DSM 20016) (Lactobacillus reuteri)

Class: One-carbon metabolism

Member: Formate--tetrahydrofolate ligase, gene fhs (Lreu_0131), UniProt A5VHS9, EC 6.3.4.3
  (6S)-5,6,7,8-tetrahydrofolate + formate + ATP = (6R)-10-formyltetrahydrofolate + ADP + phosphate [RHEA:20221]
  Evidence for the pathway: by sequence model
Member: Bifunctional protein FolD, gene folD (Lreu_1184), UniProt A5VKR7, EC 1.5.1.5, 3.5.4.9
  (6R)-5,10-methylene-5,6,7,8-tetrahydrofolate + NADP(+) = (6R)-5,10-methenyltetrahydrofolate + NADPH [RHEA:22812]
  (6R)-5,10-methenyltetrahydrofolate + H2O = (6R)-10-formyltetrahydrofolate + H(+) [RHEA:23700]
  Function: Catalyzes the oxidation of 5,10-methylenetetrahydrofolate to 5,10-methenyltetrahydrofolate and then the hydrolysis of 5,10-methenyltetrahydrofolate to 10-formyltetrahydrofolate.
  Evidence for the pathway: by sequence model
Member: Serine hydroxymethyltransferase, gene glyA (Lreu_0455), UniProt A5VIP9, EC 2.1.2.1
  (6R)-5,10-methylene-5,6,7,8-tetrahydrofolate + glycine + H2O = (6S)-5,6,7,8-tetrahydrofolate + L-serine [RHEA:15481]
  Cofactors: pyridoxal 5'-phosphate
  Location: Cytoplasm
  Evidence for the pathway: by sequence model
